Organism: Arabidopsis thaliana

Ligands in cell-cell communication lists:
- CTL2 (Chitinase-like protein 2): listed by PlantPhoneDB; from STRING
- EXPA13 (Expansin-A13): listed by PlantPhoneDB; from STRING
- GASA5 (Gibberellin-regulated protein 5): listed by PlantPhoneDB; from STRING
- GH9B5: listed by PlantPhoneDB; from STRING
- PAP3 (Purple acid phosphatase 3): listed by PlantPhoneDB; from IntAct; from BIOGRID
- POM1: listed by PlantPhoneDB; from STRING

Receptor: CEV1